EC 1.2.7.8: indolepyruvate ferredoxin oxidoreductase (BRENDA)
Reaction: (indol-3-yl)pyruvate + CoA + 2 oxidized ferredoxin = S-2-(indol-3-yl)acetyl-CoA + CO2 + 2 reduced ferredoxin + H+
Class: Oxidoreductases > Acting on the aldehyde or oxo group of donors > With an iron-sulfur protein as acceptor
Synonyms: 3-(indol-3-yl)pyruvate synthase (ferredoxin), arylpyruvate-ferredoxin oxidoreductase, hydroxyphenylpyruvate oxidase, indolepyruvate oxidase, indolepyruvate-ferredoxin oxidoreductase, indolepyruvate:Fd oxidoreductase, IOR, phenylpyruvate oxidase, VOR
BRENDA pathways: leucine metabolism; phenylalanine metabolism; tryptophan metabolism
KEGG pathways: Valine, leucine and isoleucine degradation
MetaCyc pathways: L-leucine degradation V (oxidative Stickland reaction)

Protein in Pyrococcus furiosus: studied in [Schut 2001, Siddiqui 1998, Adams 2001]; DSM 3638 [Mai 1994]
Natural substrates and products in Pyrococcus furiosus: (indol-3-yl)pyruvate + CoA + oxidized ferredoxin <=> S-2-(indol-3-yl)acetyl-CoA + CO2 + reduced ferredoxin [Schut 2001, Siddiqui 1998]; (indol-3-yl)pyruvate + CoA + oxidized ferredoxin <=> S-2-(indol-3-yl)acetyl-CoA + CO2 + reduced ferredoxin (involved in peptide fermentation and metabolism of aromatic amino acids) [Mai 1994]
Substrates and products in Pyrococcus furiosus: (indol-3-yl)pyruvate + CoA + oxidized ferredoxin <=> S-2-(indol-3-yl)acetyl-CoA + CO2 + 2 reduced ferredoxin + H+ [Schut 2001, Mai 1994]; 2-keto-4-methylthiobutyrate + CoA + oxidized ferredoxin <=> CO2 + reduced ferredoxin + 3-methylthiopropionyl-CoA [Schut 2001, Mai 1994]; 2-ketoisocaproate + CoA + oxidized ferredoxin <=> CO2 + reduced ferredoxin + isovaleryl-CoA [Schut 2001, Mai 1994]; indolepyruvate + CoA + oxidized methylviologen -> indoleacetyl-CoA + CO2 + reduced methylviologen [Schut 2001, Siddiqui 1998]; pyruvate, 2-ketoisovalerate, 2-ketoglutarate, 2 ketobutyrate, and phenylglyoxylate are no substrates [Schut 2001]; p-hydroxyphenylpyruvate + CoA + oxidized ferredoxin <=> p-hydroxyphenylacetyl-CoA + CO2 + reduced ferredoxin [Schut 2001, Mai 1994, Siddiqui 1998]; phenylpyruvate + CoA + oxidized ferredoxin <=> phenylacetyl-CoA + CO2 + reduced ferredoxin [Schut 2001, Mai 1994, Siddiqui 1998]; (indol-3-yl)pyruvate + CoA + oxidized ferredoxin <=> S-2-(indol-3-yl)acetyl-CoA + CO2 + reduced ferredoxin [Mai 1994]; pyruvate and transaminated forms of the amino acids aspartate, valine, glutamate and alanine, 2-ketobutyrate, oxalacetate, 2-ketoisovalerate, 2-ketoglutarate, 2-ketomalonate and phenylglyoxylate are not oxidized [Mai 1994]; 3-methyl-2-oxobutanoate + H2O + oxidized methyl viologen -> S-(2-methylpropanoyl)-CoA + reduced methyl viologen + H+ [Adams 2001]
Activators (+) in Pyrococcus furiosus: thiamine diphosphate [Schut 2001]; thiamine diphosphate (activity increases about 8fold, Km for thiamine diphosphate 0.004 mM) [Mai 1994]
Inhibitors (-) in Pyrococcus furiosus: Cu2+ [Mai 1994]; cyanide [Mai 1994]; KCN [Mai 1994]; not inhibited by CO, unaffected by sodium nitrite, not inhibited by sodium fluoride or sodium azide, sodium benzoate, phenylacetate, pyruvate, 2-ketoglutarate and oxamate have no effect on activity [Mai 1994]; Zn2+ [Mai 1994]
Ki in Pyrococcus furiosus: 7.5 mM for KCN (pH 8.4, 80°C) [Mai 1994]
KM in Pyrococcus furiosus: 0.017 mM for CoA [Schut 2001]; 0.048 mM for Ferredoxin [Schut 2001]; 0.017 mM for CoA (pH 8.4, 80°C, substrate indolepyruvate) [Mai 1994]; 0.021 mM for CoA (pH 8.4, 80°C, substrate phenylpyruvate) [Mai 1994]; 0.048 mM for oxidized ferredoxin (pH 8.4, 80°C) [Mai 1994]; 0.095 mM for phenylpyruvate (pH 8.4, 80°C) [Mai 1994]; 0.11 mM for p-hydroxyphenylpyruvate (pH 8.4, 80°C) [Mai 1994]; 0.25 mM for Indolepyruvate (pH 8.4, 80°C) [Mai 1994]
Specific activity in Pyrococcus furiosus: 38 µmol/min/mg [Mai 1994]
Expression in Pyrococcus furiosus: down-regulated (activity decreases significantly when the organism is grown on maltose plus S(0)) [Adams 2001]
Localisation in Pyrococcus furiosus: cytoplasm [Mai 1994]
Subunits in Pyrococcus furiosus: tetramer (2 * 66000 + 2 * 23000, alpha2,beta2, SDS-PAGE) [Schut 2001, Mai 1994]; tetramer (2 * 71000 + 2 * 24000, alpha2,beta2, SDS-PAGE) [Schut 2001, Siddiqui 1998]
Molecular weight in Pyrococcus furiosus: 23000 Da (2 * 66000 + 2 * 23000, alpha2,beta2, SDS-PAGE) [Schut 2001, Mai 1994]; 24000 Da (2 * 71000 + 2 * 24000, alpha2,beta2, SDS-PAGE) [Schut 2001, Siddiqui 1998]; 66000 Da (2 * 66000 + 2 * 23000, alpha2,beta2, SDS-PAGE) [Schut 2001, Mai 1994]; 71000 Da (2 * 71000 + 2 * 24000, alpha2,beta2, SDS-PAGE) [Schut 2001, Siddiqui 1998]; 180000 Da (gel filtration) [Mai 1994]
pH optimum in Pyrococcus furiosus: 8.5-10.5 (at 80°C) [Mai 1994]
Temperature optimum in Pyrococcus furiosus: 90 °C (exhibits optimal activity above at pH 8.0) [Mai 1994]
Temperature range in Pyrococcus furiosus: 70-90 °C (shows dramatic increase in activity above 70°C) [Mai 1994]
pH stability in Pyrococcus furiosus: 8-10 (not active at pH 5.2 and pH 11.0) [Mai 1994]
Thermal stability in Pyrococcus furiosus: 80 °C (virtually inactive at 25°C, quite thermostable, with a half-life of activity at 80°C of about 80 min under anaerobic conditions) [Mai 1994]
Oxidation stability in Pyrococcus furiosus: irreversibly inactivated by oxygen [Schut 2001]; enzyme is sensitive to inactivation by O2, losing 50% of its activity after exposure to air for 20 min at 23°C [Mai 1994]
Names used in Pyrococcus furiosus: indolepyruvate:Fd oxidoreductase [Adams 2001]; VOR [Adams 2001]

Protein in Thermococcus profundus: studied in [Siddiqui 2007, Ozawa 2012]
Natural substrates and products in Thermococcus profundus: (indol-3-yl)pyruvate + CoA + oxidized ferredoxin -> S-2-(indol-3-yl)acetyl-CoA + CO2 + reduced ferredoxin + H+ [Ozawa 2012]
Substrates and products in Thermococcus profundus: 4-hydroxyphenylpyruvate + CoA + oxidized ferredoxin -> ? + CO2 + reduced ferredoxin + H+ [Ozawa 2012]; 4-hydroxyphenylpyruvate + CoA + oxidized ferredoxin -> 4-hydroxyphenylacetyl-CoA + CO2 + reduced ferredoxin + H+ [Ozawa 2012]; indolepyruvate + CoA + oxidized methylviologen -> indoleacetyl-CoA + CO2 + reduced methylviologen [Ozawa 2012]; phenylpyruvate + CoA + oxidized ferredoxin -> phenylacetyl-CoA + CO2 + reduced ferredoxin [Ozawa 2012]; phenylpyruvate + CoA + oxidized methyl viologen -> phenylacetyl-CoA + CO2 + reduced methyl viologen + H+ [Ozawa 2012]
Cofactors in Thermococcus profundus: Ferredoxin (Km-value 0.06 mM) [Ozawa 2012]; [4Fe-4S]-center [Ozawa 2012]
KM in Thermococcus profundus: 0.015 mM for CoA (pH 9.0, 80°C) [Ozawa 2012]; 0.018 mM for phenylpyruvate (in 50 mM TAPS buffer (pH 9.0), at 80°C) [Ozawa 2012]; 0.06 mM for oxidized ferredoxin (in 50 mM TAPS buffer (pH 9.0), at 80°C) [Ozawa 2012]; 0.108 mM for phenylpyruvate (pH 9.0, 80°C) [Ozawa 2012]; 0.13 mM for 4-hydroxyphenylpyruvate (pH 9.0, 80°C) [Ozawa 2012]; 0.13 mM for 4-hydroxyphenylpyruvate (in 50 mM TAPS buffer (pH 9.0), at 80°C) [Ozawa 2012]; 0.22 mM for Indolepyruvate (pH 9.0, 80°C) [Ozawa 2012]; 0.22 mM for (indol-3-yl)pyruvate (in 50 mM TAPS buffer (pH 9.0), at 80°C) [Ozawa 2012]
Specific activity in Thermococcus profundus: 87 µmol/min/mg (74fold purified enzyme, purified by an effective affinity chromatography technique) [Siddiqui 2007]; 1.01 µmol/min/mg (cell-free extract, in 50 mM TAPS buffer (pH 9.0), at 80°C) [Ozawa 2012]; 121 µmol/min/mg (pH 9.0, 80°C) [Ozawa 2012]; 121 µmol/min/mg (after 120fold purification, in 50 mM TAPS buffer (pH 9.0), at 80°C) [Ozawa 2012]
Subunits in Thermococcus profundus: heterotetramer (2 * 67000 + 2 * 21000, SDS-PAGE) [Ozawa 2012]; tetramer (2 * 67000, alpha-subunit, plus 2 * 21000, beta-subunit, SDS-PAGE) [Ozawa 2012]
Molecular weight in Thermococcus profundus: 21000 Da (2 * 67000 + 2 * 21000, SDS-PAGE) [Ozawa 2012]; 21000 Da (2 * 67000, alpha-subunit, plus 2 * 21000, beta-subunit, SDS-PAGE) [Ozawa 2012]; 67000 Da (2 * 67000 + 2 * 21000, SDS-PAGE) [Ozawa 2012]; 67000 Da (2 * 67000, alpha-subunit, plus 2 * 21000, beta-subunit, SDS-PAGE) [Ozawa 2012]; 155000 Da (sedimentation equilibrium and sedimentation velocity experiments) [Ozawa 2012]; 170000 Da (gel filtration) [Ozawa 2012]
Temperature optimum in Thermococcus profundus: 80 °C [Siddiqui 2007]; 105 °C [Ozawa 2012]
Temperature range in Thermococcus profundus: 20-30 °C (negligible activity) [Ozawa 2012]; 60-100 °C (dramatic increase of activity) [Ozawa 2012]
Thermal stability in Thermococcus profundus: 60-110 °C (a slight decrease in activity is observed below 90°C for at least 4 h. The enzyme exhibits a half-life of 62 min at 100°C, 40 min at 103°C, 20 min at 105°C, 5 min at 108°C, and less than 5 min at 110°C) [Ozawa 2012]; 100 °C (half-life 62 min) [Ozawa 2012]; 105 °C (half-life 20 min) [Ozawa 2012]
Stability in Thermococcus profundus: during a long complicated purification process, the enzyme loses much activity [Siddiqui 2007]
Oxidation stability in Thermococcus profundus: 25°C, aerobic conditions, half-life 7 h [Ozawa 2012]; the enzyme is oxygen-sensitive with a half-life of 7 h at 25°C under aerobic conditions [Ozawa 2012]
Purification in Thermococcus profundus: by affinity chromatography, 74fold [Siddiqui 2007]; purification under extremely anaerobic conditions in presence of 2mM dithiothreitol and 2mM sodium dithionite to protect against oxygen attack, and also 1mM MgSO4,1mM thiamine diphosphate and 0.2M NaCl, additives which have been found to stabilize [Ozawa 2012]; under extremely anaerobic conditions with all buffers containing 2 mM dithiothreitol and 2 mM dithiothreitol. Q Sepharose column chromatography, hydroxyapatite column chromatography, Blue Sepharose column chromatography, and Superdex 200 gel filtration [Ozawa 2012]
Application in Thermococcus profundus: analysis (development of an effective affinity chromatography technique) [Siddiqui 2007]
Names used in Thermococcus profundus: indolepyruvate-ferredoxin oxidoreductase [Siddiqui 2007]; IOR [Siddiqui 2007, Ozawa 2012]

Protein in Methanothermobacter thermautotrophicus: studied in [Schut 2001, Tersteegen 1997]
Natural substrates and products in Methanothermobacter thermautotrophicus: (indol-3-yl)pyruvate + CoA + oxidized ferredoxin <=> S-2-(indol-3-yl)acetyl-CoA + CO2 + reduced ferredoxin [Schut 2001]; (indol-3-yl)pyruvate + CoA + oxidized ferredoxin <=> S-2-(indol-3-yl)acetyl-CoA + CO2 + reduced ferredoxin (biosynthesis of amino acids from fatty acids) [Tersteegen 1997]
Substrates and products in Methanothermobacter thermautotrophicus: phenylpyruvate + CoA + oxidized ferredoxin <=> phenylacetyl-CoA + CO2 + reduced ferredoxin [Schut 2001, Tersteegen 1997]; (indol-3-yl)pyruvate + CoA + oxidized ferredoxin <=> S-2-(indol-3-yl)acetyl-CoA + CO2 + reduced ferredoxin [Tersteegen 1997]
KM in Methanothermobacter thermautotrophicus: 0.02 mM for CoA (pH 8.0, 65°C, substrate phenylpyruvate, benzyl viologen as electron acceptor) [Tersteegen 1997]; 1.4 mM for phenylpyruvate (pH 8.0, 65°C) [Tersteegen 1997]
Specific activity in Methanothermobacter thermautotrophicus: 31.15 µmol/min/mg [Tersteegen 1997]
Subunits in Methanothermobacter thermautotrophicus: tetramer [Schut 2001]; tetramer (2 * 67000 + 2 * 23000, alpha2,beta2, SDS-PAGE) [Tersteegen 1997]
Molecular weight in Methanothermobacter thermautotrophicus: 23000 Da (2 * 67000 + 2 * 23000, alpha2,beta2, SDS-PAGE) [Tersteegen 1997]; 67000 Da (2 * 67000 + 2 * 23000, alpha2,beta2, SDS-PAGE) [Tersteegen 1997]
pH optimum in Methanothermobacter thermautotrophicus: 10 [Tersteegen 1997]
Temperature optimum in Methanothermobacter thermautotrophicus: 80 °C [Tersteegen 1997]

Protein in Thermococcus kodakarensis: iorA (O07835), iorB (O07836) (iorA (O07835), iorB (O07836): KOD1, 2.7 kB DNA fragment containing ior genes, DNA sequence) [Siddiqui 1997]; KOD1 [Siddiqui 1998]
Natural substrates and products in Thermococcus kodakarensis: (indol-3-yl)pyruvate + CoA + oxidized ferredoxin <=> S-2-(indol-3-yl)acetyl-CoA + CO2 + reduced ferredoxin [Siddiqui 1998]
Substrates and products in Thermococcus kodakarensis: indolepyruvate + CoA + oxidized methylviologen -> indoleacetyl-CoA + CO2 + reduced methylviologen [Siddiqui 1998]; p-hydroxyphenylpyruvate + CoA + oxidized ferredoxin <=> p-hydroxyphenylacetyl-CoA + CO2 + reduced ferredoxin [Siddiqui 1998]; phenylpyruvate + CoA + oxidized ferredoxin <=> phenylacetyl-CoA + CO2 + reduced ferredoxin [Siddiqui 1998]
Activators (+) in Thermococcus kodakarensis: thiamine diphosphate [Siddiqui 1997]
Subunits in Thermococcus kodakarensis: tetramer [Siddiqui 1997, Siddiqui 1998]
Molecular weight in Thermococcus kodakarensis: 192000 Da (gel filtration) [Siddiqui 1998]
Temperature optimum in Thermococcus kodakarensis: 70 °C [Siddiqui 1997, Siddiqui 1998]
Temperature range in Thermococcus kodakarensis: 45-80 °C [Siddiqui 1998]
Oxidation stability in Thermococcus kodakarensis: half-life in presence of air is 15 min at 25°C [Siddiqui 1997]
Cloning in Thermococcus kodakarensis: gene cloning and sequence analysis of the IOR gene, 2 genes iorA and iorB, encoding alpha and beta subunits are tandemly arranged, KOD1-IOR overproduced in anaerobically incubated Escherichia coli BL21(DE3) [Siddiqui 1997, Siddiqui 1998]

Protein in Thermococcus profundus DSM DT5432: studied in [Ozawa 2012]
Natural substrates and products in Thermococcus profundus DSM DT5432: (indol-3-yl)pyruvate + CoA + oxidized ferredoxin -> S-2-(indol-3-yl)acetyl-CoA + CO2 + reduced ferredoxin + H+ [Ozawa 2012]
Substrates and products in Thermococcus profundus DSM DT5432: 4-hydroxyphenylpyruvate + CoA + oxidized ferredoxin -> ? + CO2 + reduced ferredoxin + H+ [Ozawa 2012]; indolepyruvate + CoA + oxidized methylviologen -> indoleacetyl-CoA + CO2 + reduced methylviologen [Ozawa 2012]; phenylpyruvate + CoA + oxidized ferredoxin -> phenylacetyl-CoA + CO2 + reduced ferredoxin [Ozawa 2012]; phenylpyruvate + CoA + oxidized methyl viologen -> phenylacetyl-CoA + CO2 + reduced methyl viologen + H+ [Ozawa 2012]

Protein in Methanococcus maripaludis: iorA2 (Q6LZB6), iorB2 (Q6LZB5), iorA1 (Q6M0F5), iorB1 (Q6M0F6) (iorA2 (Q6LZB6), iorB2 (Q6LZB5): Q6LZB6: subunit alpha 2, Q6LZB5: subunit beta 2; iorA1 (Q6M0F5), iorB1 (Q6M0F6): Q6M0F5: subunit alpha 1, Q6M0F6: subunit beta 1) [Porat 2004]
Function in Methanococcus maripaludis: malfunction (Methanococcus maripaludis has two IOR homologs. A deletion mutant for one of these homologs contains 76, 74, and 42% lower activity for phenylpyruvate, p-hydroxyphenylpyruvate, and indolepyruvate oxidation, respectively, than the wild type. Growth of this mutant in minimal medium is inhibited by the aryl acids, but the aromatic amino aciuds partially restore growth) [Porat 2004]
Names used in Methanococcus maripaludis: IOR (Methanococcus maripaludis has two IOR homologs) [Porat 2004]

Protein in Methanothermobacter thermautotrophicus Marburg / DSM 2133: studied in [Tersteegen 1997]

References:
[Schut 2001] Schut, G.J.; Menon, A.L.; Adams, M.W.W. 2-Keto acid oxidoreductases from Pyrococcus furiosus and Thermococcus litoralis (2001), Methods Enzymol., 331, 144-158.
[Tersteegen 1997] Tersteegen, A.; Linder, D.; Thauer, R.K.; Hedderich, R. Structures and functions of four anabolic 2-oxoacid oxidoreductases in Methanobacterium thermoautotrophicum (1997), Eur. J. Biochem., 244, 862-868.
[Mai 1994] Mai, X.; Adams, M.W. Indolepyruvate ferredoxin oxidoreductase from the hyperthermophilic archaeon Pyrococcus furiosus. A new enzyme involved in peptide fermentation (1994), J. Biol. Chem., 269, 16726-16732.
[Siddiqui 1997] Siddiqui, M.A.; Fujiwara, S.; Imanaka, T. Indolepyruvate ferredoxin oxidoreductase from Pyrococcus sp. KOD1 possesses a mosaic structure showing features of various oxidoreductases (1997), Mol. Gen. Genet., 254, 433-439.
[Siddiqui 1998] Siddiqui, M.A.; Fujiwara, S.; Takagi, M.; Imanaka, T. In vitro heat effect on heterooligomeric subunit assembly of thermostable indolepyruvate ferredoxin oxidoreductase (1998), FEBS Lett., 434, 372-376.
[Siddiqui 2007] Siddiqui, M.A.; Imai, T. Purification of an anaerobic oxidoreductase from the hyperthermophilic archaeon by affinity chromatography (2007), J. Chem. Soc. Pak., 29, 390-393.
[Ozawa 2012] Ozawa, Y.; Siddiqui, M.A.; Takahashi, Y.; Urushiyama, A.; Ohmori, D.; Yamakura, F.; Arisaka, F.; Imai, T. Indolepyruvate ferredoxin oxidoreductase: An oxygen-sensitive iron-sulfur enzyme from the hyperthermophilic archaeon Thermococcus profundus (2012), J. Biosci. Bioeng., 114, 23-27.
[Porat 2004] Porat, I.; Waters, B.W.; Teng, Q.; Whitman, W.B. Two biosynthetic pathways for aromatic amino acids in the archaeon Methanococcus maripaludis (2004), J. Bacteriol., 186, 4940-4950.
[Adams 2001] Adams, M.; Holden, J.; Menon, A.; Schut, G.; Grunden, A.; Hou, C.; Hutchins, A.; Jenney F.E., J.; Kim, C.; Ma, K.; Pan, G.; Roy, R.; Sapra, R.; Story, S.; Verhagen, M. Key role for sulfur in peptide metabolism and in regulation of three hydrogenases in the hyperthermophilic archaeon Pyrococcus furiosus (2001), J. Bacteriol., 183, 716-724 .